PPARA/p16INK4a Pathway inhibits Vascular Smooth Muscle Cell Proliferation by repressing Cell Cycle-dependent Telomerase Activation
The PPARα/p16INK4a Pathway inhibits Vascular Smooth Muscle Cell Proliferation by repressing Cell Cycle-dependent Telomerase Activation. Florence Gizard, et al. Circ Res. 2008 Nov 7;103(10):1155-1163. PMC2756491, F8

Ligand-induced activation of PPARα prevents G1→S VSMC cell cycle progression and proliferation by transcriptionally increasing expression levels of the CDKI p16, an effect that represses the activity of cyclin D-cdk4/6 complexes to phosphorylate pocket proteins. The hypophosphorylated pRB proteins p107 and p130 are recruited to the proximal E2F-binding element of TERT gene promoter. The complexes formed with p107 and p130 induce active trans-repression of TERT promoter, thereby preventing the E2F-1-dependent trans-activation of the TERT promoter. This inhibition of TERT transcription will inhibit telomerase activity and thereby prevent VSMC proliferation.

Possible Homo sapiens genes, matched automatically to the figure's text: PPARA, CDK6, CDK4, TERT
